Organism: Bacteroides thetaiotaomicron (strain ATCC 29148 / DSM 2079 / JCM 5827 / CCUG 10774 / NCTC 10582 / VPI-5482 / E50)

Member: D-alanine--D-alanine ligase, gene ddl (BT_3713), UniProt Q8A1F3, EC 6.3.2.4
  2 D-alanine + ATP = D-alanyl-D-alanine + ADP + phosphate + H(+) [RHEA:11224]
  Cofactors: Mg(2+), Mn(2+)
  Location: Cytoplasm
  Function: Cell wall formation.
  Evidence for the pathway: by sequence model
Member: Phospho-N-acetylmuramoyl-pentapeptide-transferase, gene mraY (BT_3451), UniProt Q8A255, EC 2.7.8.13
  UDP-N-acetyl-alpha-D-muramoyl-L-alanyl-gamma-D-glutamyl-meso-2,6-diaminopimeloyl-D-alanyl-D-alanine + di-trans,octa-cis-undecaprenyl phosphate = di-trans,octa-cis-undecaprenyl diphospho-N-acetyl-alpha-D-muramoyl-L-alanyl-D-glutamyl-meso-2,6-diaminopimeloyl-D-alanyl-D-alanine + UMP [RHEA:28386]
  Cofactors: Mg(2+)
  Location: Cell inner membrane; Multi-pass membrane protein
  Evidence for the pathway: by sequence model
Member: Biosynthetic peptidoglycan transglycosylase, gene mtgA (BT_1195), UniProt Q8A8H2, EC 2.4.99.28
  [GlcNAc-(1->4)-Mur2Ac(oyl-L-Ala-gamma-D-Glu-L-Lys-D-Ala-D-Ala)](n)-di-trans,octa-cis-undecaprenyl diphosphate + beta-D-GlcNAc-(1->4)-Mur2Ac(oyl-L-Ala-gamma-D-Glu-L-Lys-D-Ala-D-Ala)-di-trans,octa-cis-undecaprenyl diphosphate = [GlcNAc-(1->4)-Mur2Ac(oyl-L-Ala-gamma-D-Glu-L-Lys-D-Ala-D-Ala)](n+1)-di-trans,octa-cis-undecaprenyl diphosphate + di-trans,octa-cis-undecaprenyl diphosphate + H(+) [RHEA:23708]
  Location: Cell inner membrane; Single-pass membrane protein
  Function: Peptidoglycan polymerase that catalyzes glycan chain elongation from lipid-linked precursors.
  Evidence for the pathway: by sequence model
Member: UDP-N-acetylglucosamine 1-carboxyvinyltransferase, gene murA (BT_2005), UniProt Q8A681, EC 2.5.1.7
  phosphoenolpyruvate + UDP-N-acetyl-alpha-D-glucosamine = UDP-N-acetyl-3-O-(1-carboxyvinyl)-alpha-D-glucosamine + phosphate [RHEA:18681]
  Location: Cytoplasm
  Evidence for the pathway: by sequence model
Member: UDP-N-acetylenolpyruvoylglucosamine reductase, gene murB (BT_1368), UniProt Q8A806, EC 1.3.1.98
  UDP-N-acetyl-alpha-D-muramate + NADP(+) = UDP-N-acetyl-3-O-(1-carboxyvinyl)-alpha-D-glucosamine + NADPH + H(+) [RHEA:12248]
  Cofactors: FAD
  Location: Cytoplasm
  Function: Cell wall formation.
  Evidence for the pathway: by sequence model
Member: UDP-N-acetylmuramoylalanine--D-glutamate ligase, gene murD (BT_3450), UniProt Q8A256, EC 6.3.2.9
  UDP-N-acetyl-alpha-D-muramoyl-L-alanine + D-glutamate + ATP = UDP-N-acetyl-alpha-D-muramoyl-L-alanyl-D-glutamate + ADP + phosphate + H(+) [RHEA:16429]
  Location: Cytoplasm
  Evidence for the pathway: by sequence model
Member: UDP-N-acetylmuramoyl-L-alanyl-D-glutamate--2,6-diaminopimelate ligase, gene murE (BT_3452), UniProt Q8A254, EC 6.3.2.13
  UDP-N-acetyl-alpha-D-muramoyl-L-alanyl-D-glutamate + meso-2,6-diaminopimelate + ATP = UDP-N-acetyl-alpha-D-muramoyl-L-alanyl-gamma-D-glutamyl-meso-2,6-diaminopimelate + ADP + phosphate + H(+) [RHEA:23676]
  Cofactors: Mg(2+)
  Location: Cytoplasm
  Evidence for the pathway: by sequence model
Member: UDP-N-acetylglucosamine--N-acetylmuramyl-(pentapeptide) pyrophosphoryl-undecaprenol N-acetylglucosamine transferase, gene murG (BT_3448), UniProt Q8A258, EC 2.4.1.227
  di-trans,octa-cis-undecaprenyl diphospho-N-acetyl-alpha-D-muramoyl-L-alanyl-D-glutamyl-meso-2,6-diaminopimeloyl-D-alanyl-D-alanine + UDP-N-acetyl-alpha-D-glucosamine = di-trans,octa-cis-undecaprenyl diphospho-[N-acetyl-alpha-D-glucosaminyl-(1->4)]-N-acetyl-alpha-D-muramoyl-L-alanyl-D-glutamyl-meso-2,6-diaminopimeloyl-D-alanyl-D-alanine + UDP + H(+) [RHEA:31227]
  Location: Cell inner membrane; Peripheral membrane protein; Cytoplasmic side
  Evidence for the pathway: by sequence model
Member: Peptidoglycan editing factor PgeF, gene pgeF (BT_4389), UniProt Q89ZI8, EC 3.5.-.-, 1.10.3.-
  Cofactors: Cu cation, Zn(2+)
  Location: Cytoplasm
  Function: Proofreading amidase that contributes to the maintenance of cell wall composition and integrity (By similarity). It prevents the mis-incorporation of both L-serine and glycine containing precursors into the peptidoglycan (PG) sacculi (By similarity). Acts by hydrolyzing UDP-N-acetylmuramoyl-L-serine (UDP-MurNAc-L-Ser) to release L-serine and UDP-N-acetylmuramoyl-glycine (UDP-MurNAc-Gly) to release glycine, thereby preventing the mis-incorporation of these amino acids into the PG and ensuring that only the correct PG precursor, UDP-MurNAc-L-Ala, is incorporated (By similarity).
  Function: It also shows polyphenol oxidase activity in vitro and is able to oxidize syringaldazine and 2,2'-azino-bis(3-ethylbenzthiazoline-6-sulfonic acid) (ABTS) (PubMed:16740638). May have a role in the digestion of complex plant materials in the human gut (PubMed:16740638).
  Evidence for the pathway: by similarity

Pathway: peptidoglycan biosynthesis (cell wall biogenesis) in Bacteroides thetaiotaomicron (strain ATCC 29148 / DSM 2079 / JCM 5827 / CCUG 10774 / NCTC 10582 / VPI-5482 / E50).
